lysine
Type: small molecule
Organism: Homo sapiens
Identifier: CHEBI:25094

Curated causal relations that act on it:
- Multiaminoacyl-tRNA synthetase (complex: EEF1E1, EPRS1, DARS1, IARS1, QARS1, RARS1, MARS1, AIMP1, AIMP2, KARS1, LARS1) down-regulates the quantity of lysine (small molecule) by chemical modification.
  Evidence (PMID 28271488; Homo sapiens): Aminoacyl-tRNA synthetases (AARSs) are essential enzymes that specifically aminoacylate one tRNA molecule by the cognate amino acid. In mammals, nine synthetases, those specific for amino acids Arg, Asp, Gln, Glu, Ile, Leu, Lys, Met and Pro, associate into a multi-aminoacyl-tRNA synthetase complex, an association which is believed to play a key role in the cellular organization of translation, but also in the regulation of the translational and nontranslational functions of these enzymes.